Clancy-Rudy Markovian Model of Ion Channels 2001 (CellML model, repository ModelEngineering/ExplorerSB)

Publication: PMID 11334834, PMID 10318671, PMID 10777735, PMID 9349389, PMID 7788872

This CellML model represents the wildtype M cell. For more details on the curation status of this model please see this separate notes document.
ABSTRACT: BACKGROUND: A variety of mutations in HERG, the major subunit of the rapidly activating component of the cardiac delayed rectifier I(Kr), have been found to underlie the congenital Long-QT syndrome, LQT2. LQT2 may give rise to severe arrhythmogenic phenotypes leading to sudden cardiac death. OBJECTIVE: We attempt to elucidate the mechanisms by which heterogeneous LQT2 genotypes can lead to prolongation of the action potential duration (APD) and consequently the QT interval on the ECG. METHODS: We develop Markovian models of wild-type (WT) and mutant I(Kr) channels and incorporate these models into a comprehensive model of the cardiac ventricular cell. RESULTS: Using this virtual transgenic cell model, we describe the effects of HERG mutations on the cardiac ventricular action potential (AP) and provide insight into the mechanism by which each defect results in a net loss of repolarizing current and prolongation of APD. CONCLUSIONS: This study demonstrates which mutations can prolong APD sufficiently to generate early afterdepolarizations (EADs), which may trigger life-threatening arrhythmias. The severity of the phenotype is shown to depend on the specific kinetic changes and how they affect I(Kr) during the time course of the action potential. Clarifying how defects in HERG can lead to impaired cellular electrophysiology can improve our understanding of the link between channel structure and cellular function.
The original paper reference is cited below:
Cellular consequences of HERG mutations in the long QT syndrome: precursors to sudden cardiac death, Colleen E. Clancy and Yoram Rudy, 2001, Cardiovascular Research, 50, 301-313. PubMed ID: 11334834

Component membrane
  values: V = -88.859 millivolt, R = 8314 joule per kilomole kelvin, T = 310 kelvin, F = 96485 coulomb per mole, Cm = 0.001 microF, stim_start = 3 second, stim_end = 9 second, stim_period = 1, stim_duration = 0.002 second, stim_amplitude = -25.5 microA per microF
  I_st = {stim_amplitude if time >= stim_start and time <= stim_end and time - stim_start - floor((time - stim_start) / stim_period) * stim_period <= stim_duration; otherwise 0}
  d(V)/dtime = (-1) / Cm * (i_Na + i_Ca_L + i_Ca_T + i_Kr + i_Ks + i_K_Na + i_K_ATP + i_to + i_K1 + i_Kp + i_NaCa + i_p_Ca + i_Na_b + i_Ca_b + i_NaK + i_ns_Ca + I_st)
  dVdt = (-1) / Cm * (i_Na + i_Ca_L + i_Ca_T + i_Kr + i_Ks + i_K_Na + i_K_ATP + i_to + i_K1 + i_Kp + i_NaCa + i_p_Ca + i_Na_b + i_Ca_b + i_NaK + i_ns_Ca + I_st)
Component fast_sodium_current
  values: g_Na = 18.5 milliS per microF
  i_Na = g_Na * P_O_Na * (V - E_Na)
  E_Na = R * T / F * ln(Nao / Nai)
Component Na_channel_states
  values: P_O_Na = 4.753e-08, P_C1 = 6.068e-05, P_C2 = 0.0126, P_C3 = 0.9873, P_IF = 4.017e-05, P_IS = 1.846e-05
  d(P_C3)/dtime = beta_11 * P_C2 - alpha_11 * P_C3
  d(P_C2)/dtime = (-(beta_11 + alpha_12)) * P_C2 + alpha_11 * P_C3 + beta_12 * P_C1
  d(P_C1)/dtime = (-(beta_12 + alpha_13 + beta_3)) * P_C1 + alpha_12 * P_C2 + beta_13 * P_O_Na + alpha_3 * P_IF
  d(P_O_Na)/dtime = (-(alpha_2 + beta_13)) * P_O_Na + beta_2 * P_IF + alpha_13 * P_C1
  d(P_IF)/dtime = (-(beta_2 + alpha_3 + alpha_4)) * P_IF + beta_3 * P_C1 + beta_4 * P_IS + alpha_2 * P_O_Na
  d(P_IS)/dtime = alpha_4 * P_IF - beta_4 * P_IS
  alpha_11 = 3802 / (0.1027 * exp((-V) / 17) + 0.2 * exp((-V) / 150))
  alpha_12 = 3802 / (0.1027 * exp((-V) / 15) + 0.23 * exp((-V) / 150))
  alpha_13 = 3802 / (0.1027 * exp((-V) / 12) + 0.25 * exp((-V) / 150))
  beta_11 = 191.7 * exp((-V) / 20.3)
  beta_12 = 200 * exp((-(V - 5)) / 20.3)
  beta_13 = 220 * exp((-(V - 10)) / 20.3)
  alpha_2 = 9178 * exp(V / 29.68)
  beta_2 = alpha_13 * alpha_2 * alpha_3 / (beta_13 * beta_3)
  alpha_3 = 3.7933e-07 * exp((-V) / 5.2)
  beta_3 = 8.4 + 0.02 * V
  alpha_4 = alpha_2 / 100
  beta_4 = alpha_3
Component L_type_Ca_channel
  values: gamma_Nai = 0.75, gamma_Nao = 0.75, gamma_Ki = 0.75, gamma_Ko = 0.75, P_Ca = 0.00054 cm per second, P_Na = 6.75e-07 cm per second, P_K = 1.93e-07 cm per second, gamma_Cai = 1, gamma_Cao = 0.341
  I_CaCa = P_Ca * 2^2 * V * F^2 / (R * T) * (gamma_Cai * Cai * exp(2 * V * F / (R * T)) - gamma_Cao * Cao) / (exp(2 * V * F / (R * T)) - 1)
  I_CaNa = P_Na * 1^2 * V * F^2 / (R * T) * (gamma_Nai * Nai * exp(1 * V * F / (R * T)) - gamma_Nao * Nao) / (exp(1 * V * F / (R * T)) - 1)
  I_CaK = P_K * 1^2 * V * F^2 / (R * T) * (gamma_Ki * Ki * exp(1 * V * F / (R * T)) - gamma_Ko * Ko) / (exp(1 * V * F / (R * T)) - 1)
  i_CaCa = d * f * f_Ca * I_CaCa
  i_CaNa = d * f * f_Ca * I_CaNa
  i_CaK = d * f * f_Ca * I_CaK
  i_Ca_L = i_CaCa + i_CaK + i_CaNa
Component L_type_Ca_channel_d_gate
  values: d = 3.2474e-06
  E0_d = V + 10
  d_infinity = 1 / (1 + exp((-E0_d) / 6.24))
  tau_d = {0.001 / (0.035 * 6.24) if abs(E0_d) < 1e-05; otherwise 0.001 * d_infinity * (1 - exp((-E0_d) / 6.24)) / (0.035 * E0_d)}
  alpha_d = d_infinity / tau_d
  beta_d = (1 - d_infinity) / tau_d
  d(d)/dtime = alpha_d * (1 - d) - beta_d * d
Component L_type_Ca_channel_f_gate
  values: f = 0.99976
  f_infinity = 1 / (1 + exp((V + 32) / 8)) + 0.6 / (1 + exp((50 - V) / 20))
  tau_f = 0.001 / (0.0197 * exp(-(0.0337 * (V + 10))^2) + 0.02)
  alpha_f = f_infinity / tau_f
  beta_f = (1 - f_infinity) / tau_f
  d(f)/dtime = alpha_f * (1 - f) - beta_f * f
Component L_type_Ca_channel_f_Ca_gate
  values: Km_Ca = 0.0006 millimolar
  f_Ca = 1 / (1 + Cai / Km_Ca)
Component T_type_Ca_channel
  values: g_CaT = 0.05 milliS per microF
  i_Ca_T = g_CaT * b * b * g * (V - E_Ca)
Component T_type_Ca_channel_b_gate
  values: b = 0.0009757
  b_inf = 1 / (1 + exp((-(V + 14)) / 10.8))
  tau_b = 0.0037 + 0.0061 / (1 + exp((V + 25) / 4.5))
  d(b)/dtime = (b_inf - b) / tau_b
Component T_type_Ca_channel_g_gate
  values: g = 0.99425
  g_inf = 1 / (1 + exp((V + 60) / 5.6))
  tau_g = {(-0.000875) * V + 0.012 if V <= 0; otherwise 0.012}
  d(g)/dtime = (g_inf - g) / tau_g
Component rapid_delayed_rectifier_potassium_current
  values: i_Kr_factor = 1
  i_Kr = i_Kr_factor * g_Kr * P_O * (V - E_Kr)
  g_Kr = 2.7 * 0.0135 * Ko^0.59
  E_Kr = R * T / F * ln(Ko / Ki)
Component Kr_channel_states
  values: P_O = 1.089e-10, P_C1 = 3.3836e-08, P_C2 = 1.6778e-08, P_C3 = 4.9493e-06, P_I = 3.334e-11, alpha_in = 2172 per second, beta_in = 1077 per second
  d(P_C3)/dtime = beta * P_C2 - alpha * P_C3
  d(P_C2)/dtime = (-(beta + alpha_in)) * P_C2 + alpha * P_C3 + beta_in * P_C1
  d(P_C1)/dtime = (-(beta_in + alpha_alpha + alpha_alpha)) * P_C1 + alpha_in * P_C2 + beta_beta * P_O + mu * P_I
  d(P_O)/dtime = (-(beta_beta + beta_i)) * P_O + alpha_alpha * P_C1 + alpha_i * P_I
  d(P_I)/dtime = (-(mu + alpha_i)) * P_I + alpha_alpha * P_C1 + beta_i * P_O
  alpha = 55.5 * exp(0.0554715 * (V - 12))
  beta = 2.357 * exp((-0.036588) * V)
  alpha_alpha = 65.5 * exp(0.0554715 * (V - 36))
  beta_beta = 2.9357 * exp((-0.02158) * V)
  alpha_i = 439 * exp((-0.02352) * (V + 25)) * 4.5 / Ko
  beta_i = 656 * exp(0.000942 * V) * (4.5 / Ko)^0.3
  mu = alpha_i * beta_beta * alpha_alpha / (alpha_alpha * beta_i)
Component slow_delayed_rectifier_potassium_current
  values: PNaK = 0.01833
  E_Ks = R * T / F * ln((Ko + PNaK * Nao) / (Ki + PNaK * Nai))
  g_Ks = 0.433 * (1 + 0.6 / (1 + (3.8e-05 / Cai)^1.4))
  i_Ks = g_Ks * xs1 * xs2 * (V - E_Ks)
Component slow_delayed_rectifier_potassium_current_xs1_gate
  values: xs1 = 0.00445
  xs1_infinity = 1 / (1 + exp((-(V - 1.5)) / 16.7))
  tau_xs1 = 0.001 / (7.19e-05 * (V + 30) / (1 - exp((-0.148) * (V + 30))) + 0.000131 * (V + 30) / (exp(0.0687 * (V + 30)) - 1))
  d(xs1)/dtime = (xs1_infinity - xs1) / tau_xs1
Component slow_delayed_rectifier_potassium_current_xs2_gate
  values: xs2 = 0.00445
  xs2_infinity = 1 / (1 + exp((-(V - 1.5)) / 16.7))
  tau_xs2 = 4 * 0.001 / (7.19e-05 * (V + 30) / (1 - exp((-0.148) * (V + 30))) + 0.000131 * (V + 30) / (exp(0.0687 * (V + 30)) - 1))
  d(xs2)/dtime = (xs2_infinity - xs2) / tau_xs2
Component time_independent_potassium_current
  g_K1 = 0.75 * sqrt(Ko / 5.4)
  E_K = R * T / F * ln(Ko / Ki)
  i_K1 = g_K1 * K1_infinity * (V - E_K)
Component time_independent_potassium_current_K1_gate
  alpha_K1 = 1020 / (1 + exp(0.2385 * (V - E_K - 59.215)))
  beta_K1 = 1000 * (0.49124 * exp(0.08032 * (V - E_K + 5.476)) + exp(0.06175 * (V - E_K - 594.31))) / (1 + exp((-0.5143) * (V - E_K + 4.753)))
  K1_infinity = alpha_K1 / (alpha_K1 + beta_K1)
Component plateau_potassium_current
  values: g_Kp = 0.00552 milliS per microF
  Kp = 1 / (1 + exp((7.488 - V) / 5.98))
  i_Kp = g_Kp * Kp * (V - E_K)
Component sodium_activated_potassium_current
  values: nKNa = 2.8, kdKNa = 66 millimolar
  g_K_Na = 0 * 0.12848
  pona = 0.85 / (1 + (kdKNa / Nai)^nKNa)
  pov = 0.8 - 0.65 / (1 + exp((V + 125) / 15))
  i_K_Na = g_K_Na * pona * pov * (V - E_K)
Component ATP_sensitive_potassium_current
  values: i_K_ATP_on = 1, nATP = 0.24, nicholsarea = 5e-05, ATPi = 3 millimolar, hATP = 2, kATP = 0.00025 millimolar
  g_K_ATP = i_K_ATP_on * 0.000193 / nicholsarea
  pATP = 1 / (1 + (ATPi / kATP)^hATP)
  GKbaraATP = g_K_ATP * pATP * (Ko / 4)^nATP
  i_K_ATP = GKbaraATP * (V - E_K)
Component transient_outward_current
  g_to = 0 * 0.5
  rvdv = exp(V / 100)
  i_to = g_to * zdv^3 * ydv * rvdv * (V - E_K)
Component transient_outward_current_zdv_gate
  values: zdv = 0.011614
  alpha_zdv = 10000 * exp((V - 40) / 25) / (1 + exp((V - 40) / 25))
  beta_zdv = 10000 * exp((-(V + 90)) / 25) / (1 + exp((-(V + 90)) / 25))
  tau_zdv = 1 / (alpha_zdv + beta_zdv)
  zdv_ss = alpha_zdv / (alpha_zdv + beta_zdv)
  d(zdv)/dtime = (zdv_ss - zdv) / tau_zdv
Component transient_outward_current_ydv_gate
  values: ydv = 0.99998
  alpha_ydv = 15 / (1 + exp((V + 60) / 5))
  beta_ydv = 100 * exp((V + 25) / 5) / (1 + exp((V + 25) / 5))
  tau_ydv = 1 / (alpha_ydv + beta_ydv)
  ydv_ss = alpha_ydv / (alpha_ydv + beta_ydv)
  d(ydv)/dtime = (ydv_ss - ydv) / tau_ydv
Component sarcolemmal_calcium_pump
  values: K_mpCa = 0.0005 millimolar, I_pCa = 1.15 microA per microF
  i_p_Ca = I_pCa * Cai / (K_mpCa + Cai)
Component sodium_background_current
  values: g_Nab = 0.004 milliS per microF
  i_Na_b = g_Nab * (V - E_Na)
Component calcium_background_current
  values: g_Cab = 0.003016 milliS per microF
  E_Ca = R * T / (2 * F) * ln(Cao / Cai)
  i_Ca_b = g_Cab * (V - E_Ca)
Component sodium_potassium_pump
  values: I_NaK = 2.25 microA per microF, K_mNai = 10 millimolar, K_mKo = 1.5 millimolar
  sigma = 1 / 7 * (exp(Nao / 67.3) - 1)
  f_NaK = 1 / (1 + 0.1245 * exp((-0.1) * V * F / (R * T)) + 0.0365 * sigma * exp((-V) * F / (R * T)))
  i_NaK = I_NaK * f_NaK * 1 / (1 + (K_mNai / Nai)^2) * Ko / (Ko + K_mKo)
Component non_specific_calcium_activated_current
  values: K_m_ns_Ca = 0.0012 millimolar
  P_ns_Ca = 0 * 1.75e-07
  I_ns_Na = P_ns_Ca * 1^2 * V * F^2 / (R * T) * (gamma_Nai * Nai * exp(1 * V * F / (R * T)) - gamma_Nao * Nao) / (exp(1 * V * F / (R * T)) - 1)
  I_ns_K = P_ns_Ca * 1^2 * V * F^2 / (R * T) * (gamma_Ki * Ki * exp(1 * V * F / (R * T)) - gamma_Ko * Ko) / (exp(1 * V * F / (R * T)) - 1)
  i_ns_Na = I_ns_Na * 1 / (1 + (K_m_ns_Ca / Cai)^3)
  i_ns_K = I_ns_K * 1 / (1 + (K_m_ns_Ca / Cai)^3)
  i_ns_Ca = i_ns_Na + i_ns_K
Component Na_Ca_exchanger
  values: c1 = 0.00025 microA per microF, c2 = 0.0001 millimolar, gamma = 0.15
  i_NaCa = c1 * exp((gamma - 1) * V * F / (R * T)) * (exp(V * F / (R * T)) * Nai^3 * Cao - Nao^3 * Cai) / (1 + c2 * exp((gamma - 1) * V * F / (R * T)) * (exp(V * F / (R * T)) * Nai^3 * Cao + Nao^3 * Cai))
Component calcium_dynamics
  values: G_rel_max = 60000 per second, G_rel_overload = 4000 per second, tau_tr = 0.18 second, K_mrel = 0.0008 millimolar, delta_Ca_ith = 0.00018 millimolar, CSQN_max = 10 millimolar, K_mCSQN = 0.8 millimolar, K_mup = 0.00092 millimolar, I_up = 8.75 millimolar per second, Ca_NSR_max = 15 millimolar, Cai = 0.0001073 millimolar, Cao = 1.8 millimolar, Ca_JSR = 1.556 millimolar, Ca_NSR = 1.558 millimolar, K_mTn = 0.0005 millimolar, K_mCMDN = 0.00238 millimolar, Tn_max = 0.07 millimolar, CMDN_max = 0.05 millimolar, APtrack = 0, APtrack2 = 0, APtrack3 = 0, Cainfluxtrack = 0, OVRLDtrack = 0, OVRLDtrack2 = 0, OVRLDtrack3 = 0, CSQNthresh = 0.7 millimolar, Logicthresh = 0.98
  V_JSR = 0.0048 / 0.68 * V_myo
  V_NSR = 0.0552 / 0.68 * V_myo
  d(APtrack)/dtime = {100000 * (1 - APtrack) - 500 * APtrack if dVdt > 150000; otherwise (-500) * APtrack}
  d(APtrack2)/dtime = {100000 * (1 - APtrack2) - 500 * APtrack2 if APtrack < 0.2 and APtrack > 0.18; otherwise (-500) * APtrack2}
  d(APtrack3)/dtime = {100000 * (1 - APtrack3) - 500 * APtrack3 if APtrack < 0.2 and APtrack > 0.18; otherwise (-10) * APtrack3}
  d(Cainfluxtrack)/dtime = {(-A_cap) * (i_CaCa + i_Ca_T - i_NaCa + i_p_Ca + i_Ca_b) / (2 * V_myo * F) if APtrack > 0.2; 0 if APtrack2 > 0.01 and APtrack <= 0.2; otherwise (-500) * Cainfluxtrack}
  d(OVRLDtrack)/dtime = {50000 * (1 - OVRLDtrack) if 1 / (1 + K_mCSQN / Ca_NSR) > CSQNthresh and OVRLDtrack3 < 0.37 and APtrack3 < 0.37; otherwise (-500) * OVRLDtrack}
  d(OVRLDtrack2)/dtime = {50000 * (1 - OVRLDtrack2) if OVRLDtrack > Logicthresh and OVRLDtrack2 < Logicthresh; otherwise (-500) * OVRLDtrack2}
  d(OVRLDtrack3)/dtime = {50000 * (1 - OVRLDtrack3) if OVRLDtrack > Logicthresh and OVRLDtrack3 < Logicthresh; otherwise (-10) * OVRLDtrack3}
  G_rel = {G_rel_max * (Cainfluxtrack - delta_Ca_ith) / (K_mrel + Cainfluxtrack - delta_Ca_ith) * (1 - APtrack2) * APtrack2 if Cainfluxtrack > delta_Ca_ith; G_rel_overload * (1 - OVRLDtrack2) * OVRLDtrack2 if Cainfluxtrack <= delta_Ca_ith and OVRLDtrack2 > 0; otherwise 0}
  i_rel = G_rel * (Ca_JSR - Cai)
  i_up = I_up * Cai / (Cai + K_mup)
  K_leak = I_up / Ca_NSR_max
  i_leak = K_leak * Ca_NSR
  i_tr = (Ca_NSR - Ca_JSR) / tau_tr
  d(Ca_JSR)/dtime = 1 / (1 + CSQN_max * K_mCSQN / (K_mCSQN + Ca_JSR)^2) * (i_tr - i_rel)
  d(Ca_NSR)/dtime = (-i_tr) * V_JSR / V_NSR - i_leak + i_up
  d(Cai)/dtime = 1 / (1 + CMDN_max * K_mCMDN / (K_mCMDN + Cai)^2 + Tn_max * K_mTn / (K_mTn + Cai)^2) * ((-A_cap) * (i_CaCa + i_Ca_T - 2 * i_NaCa + i_p_Ca + i_Ca_b) / (2 * V_myo * F) + i_rel * V_JSR / V_myo + (i_leak - i_up) * V_NSR / V_myo)
Component ionic_concentrations
  values: Nai = 10.904 millimolar, Nao = 132 millimolar, Ki = 140.433 millimolar, Ko = 4.5 millimolar, A_cap = 1.434e-07 mm2, preplength = 0.001 mm, radius = 0.00011 mm
  volume = pi * preplength * radius^2
  V_myo = 0.68 * volume
  d(Nai)/dtime = (-0) * (i_Na + i_CaNa + i_Na_b + i_ns_Na + i_NaCa * 3 + i_NaK * 3) * A_cap / (V_myo * F)
  d(Ki)/dtime = (-0) * (i_CaK + i_Kr + i_Ks + i_K1 + i_Kp + i_K_Na + i_K_ATP + i_to + i_ns_K + (-i_NaK) * 2) * A_cap / (V_myo * F)